A compound

Properties:
* Formula: C8H24O2Si3
* Exact mass: 236.1084
* Mol weight: 236.53

Name of this compound: Octamethyltrisiloxane
KEGG compound C07261

Cross-references:
* CAS: 107-51-7
* PubChem: 9470
* ChEBI: 9147
* J-GLOBAL: J99.786B
